MNXR183076: UDP-N-acetyl-D-mannosamine:N-acetyl-beta-D-glucosaminyldiphosphoundecaprenol beta-1,4-N-acetylmannosaminyltransferase

Reaction: UDP-N-acetyl-alpha-D-mannosamine + N-acetyl-alpha-D-glucosaminyl-di-trans,octa-cis-undecaprenyl diphosphate = UDP + (GlcNAc)1(ManNAc)1(PP-Und)1
Not balanced or not checked.
Compounds:
- UDP-N-acetyl-alpha-D-mannosamine (MNXM1101258; chebi:68623), C17H25N3O17P2, charge -2, SMILES CC(=O)N[C@@H]1[C@@H](OP(=O)([O-])OP(=O)([O-])OC[C@H]2O[C@@H](N3C=CC(=O)NC3=O)[C@H](O)[C@@H]2O)O[C@H](CO)[C@@H](O)[C@@H]1O
- N-acetyl-alpha-D-glucosaminyl-di-trans,octa-cis-undecaprenyl diphosphate (MNXM1363754; chebi:62959), C63H103NO12P2, charge -2, SMILES CC(=O)N[C@H]1[C@@H](OP(=O)([O-])OP(=O)([O-])OC/C=C(/C)CC/C=C(/C)CC/C=C(/C)CC/C=C(/C)CC/C=C(/C)CC/C=C(/C)CC/C=C(/C)CC/C=C(/C)CC/C=C(\C)CC/C=C(\C)CCC=C(C)C)O[C@H](CO)[C@@H](O)[C@@H]1O
- UDP (MNXM1102128; chebi:58223), C9H11N2O12P2, charge -3, SMILES O=C1C=CN([C@@H]2O[C@H](COP(=O)([O-])OP(=O)([O-])[O-])[C@@H](O)[C@H]2O)C(=O)N1
- (GlcNAc)1(ManNAc)1(PP-Und)1 (MNXM174072; seedM:cpd21621)

The same reaction in each source database:
- ModelSEED rxn39612 (UDP-N-acetyl-D-mannosamine:N-acetyl-beta-D-glucosaminyldiphosphoundecaprenol beta-1,4-N-acetylmannosaminyltransferase): UDP-N-acetyl-D-mannosamine + Undecaprenyl diphospho N-acetyl-glucosamine = UDP + (GlcNAc)1(ManNAc)1(PP-Und)1
